Endoplasmic Reticulum Stress-Related Ten-Biomarker Risk Classifier for Survival Evaluation in Epithelial Ovarian Cancer and TRPM2: A Potential Therapeutic Target of Ovarian Cancer
Endoplasmic Reticulum Stress-Related Ten-Biomarker Risk Classifier for Survival Evaluation in Epithelial Ovarian Cancer and TRPM2: A Potential Therapeutic Target of Ovarian Cancer. Minghai Zhang, et al. Int J Mol Sci. 2023 Sep;24(18):14010. PMC10530916, F8

(A) The potential signaling pathways that were significantly affected by ER stress-related genes. In this figure, the height of the histogram shows the significance of this pathway, and the higher the column, the higher the significance. The orange column indicates that the pathway is predicted to be activated, the blue column indicates that the pathway is predicted to be inhibited, the gray column indicates that the pathway cannot be predicted temporarily, and the white column indicates that it is not predicted to be activated or inhibited. (B) The signaling pathways of the potential upstream regulatory factor, TP53. In this figure, the genes in orange grids are predicted to be activated and the genes in blue are predicted to be inhibited. The orange line represents activation of downstream molecules, the blue line represents inhibition of downstream molecules, and the yellow line shows inconsistent relationships with downstream molecules.

Candidate Homo sapiens genes, from OCR of the figure and alias matching: NFKB1, RELA, STAT1, HIF1A, PPARG, STAT3, SP1, ESR1, IL6, TP53
